Reaction: a reduced two electron carrier + crotonobetaine = 4-(trimethylamino)butanoate + Acceptor
Not balanced or not checked.

The same reaction in each source database:
- ModelSEED: gamma-butyrobetaine + Acceptor = 4-(Trimethylammonio)but-2-enoate + Donor-H2

Names: CROBETRED-RXN.c
EC numbers: 1.3.99.-
Source identifiers: ModelSEED rxn19328
MetaNetX MNXR175376
